Pathway figure: Flow chart of regulatory mechanism on the growth rates between preterm and full-term children
Paper: Biological and environmental contributions to the growth rates of preterm children aged 0–2 years: a birth cohort study. Jiangshan Cao, et al. Front Public Health. 2026 Apr 29;14(NA). PMC13167999, F1
Text mining of the figure suggests these Homo sapiens genes: IGF1, MTOR, PIK3CA, PIK3CB, PIK3CD, PIK3CG, PIK3R3, PIK3R4, PIK3R5, PIK3R6, PIK3R1, PIK3R2, AKT1, AKT2, AKT3, IGFBP3

Caption: Flow chart of regulatory mechanism on the growth rates between preterm and full-term children. GH, growth hormone; IGF-1, insulin-like growth factor-1; IGFBP-3, insulin-like growth factor binding protein-3; PI3K/AKT/mTOR, phosphoinositide-3-kinase/protein kinase B/mammalian target of rapamycin; signaling pathway related to the growth rates between preterm and full-term children; ternary complex: composed of IGF-1, BPs, and ALS; binary complex: composed of IGF-1 and BPs; +, expressed as increase in free IGF-1; −, expressed as decrease in free IGF-1
